MNXR194207: reaction in the MetaNetX namespace

Reaction: octadecanoate + L-phenylalanine = N-octadecanoyl-L-phenylalanine + H2O
Mass and charge balanced.
Compounds:
- octadecanoate (MNXM236; chebi:25629), C18H35O2, charge -1, SMILES CCCCCCCCCCCCCCCCCC(=O)[O-]
- L-phenylalanine (MNXM741664; chebi:58095), C9H11NO2, charge 0, SMILES [NH3+][C@@H](CC1=CC=CC=C1)C(=O)[O-]
- N-octadecanoyl-L-phenylalanine (MNXM63992; chebi:149700), C27H44NO3, charge -1, SMILES CCCCCCCCCCCCCCCCCC(=O)N[C@@H](CC1=CC=CC=C1)C(=O)[O-]
- H2O (WATER; mnx:WATER), H2O, charge 0, SMILES [H]O[H]

The same reaction in each source database:
- Rhea 64128: N-octadecanoyl-L-phenylalanine + H2O = octadecanoate + L-phenylalanine
